3-deoxy-D-manno-octulosonate biosynthesis in Laribacter hongkongensis (strain HLHK9)

Class: Carbohydrate biosynthesis

Sub-pathway: 3-deoxy-D-manno-octulosonate from D-ribulose 5-phosphate
Step 2 of 3: 2-dehydro-3-deoxyphosphooctonate aldolase, gene kdsA (LHK_00546), UniProt C1DCC2, EC 2.5.1.55
  D-arabinose 5-phosphate + phosphoenolpyruvate + H2O = 3-deoxy-alpha-D-manno-2-octulosonate-8-phosphate + phosphate [RHEA:14053]
  Location: Cytoplasm
  Evidence for the pathway: by sequence model
